# GntR1 regulon

Organism: Lactobacillus rhamnosus GG
Source: RegPrecise 3
Regulator type: Transcription factor
Size: 4 genes in 2 operons
Method: comparative genomics reconstruction; positions are relative to the first gene's start codon

Regulated operons:
Operon gntZ-gntK-gntP
  Sites: ATTGAAAATTATTTACGAA at -238 (score 5.4); TTTGTAATTATTTTACATA at -205 (score 5.8)
  gntZ (LGG_00274): 6-phosphogluconate dehydrogenase, decarboxylating (EC 1.1.1.44)
  gntK (LGG_00275): Gluconokinase (EC 2.7.1.12)
  gntP (LGG_00277): H+/gluconate symporter related permease
Operon gntR1
  Sites: TATGTAAAATAATTACAAA at -96 (score 5.8); TTCGTAAATAATTTTCAAT at -63 (score 5.4)
  gntR1 (LGG_00273): Gluconate utilization transcriptional regulator GntR1, RpiR family

Biological process: Gluconate utilization
Effector: Gluconate
Regulator family: RpiR
Regulator locus tag: LGG_00273
Regulog: GntR1 - Lactobacillaceae
